Relations of Homo sapiens PDCL3P4 in Comparative Toxicogenomics Database, through Pathway Commons

PDCL3P4 is affected by Lactic Acid [PMID 30851411]; S-(1,2-dichlorovinyl)-L-cysteine [PMID 35811015]; acrylamide [PMID 32763439].